# (2E,6E)-farnesyl diphosphate lyase (cyclizing, (+)-beta-chamigrene-forming)
KEGG reaction R10598

## Equation
trans,trans-Farnesyl diphosphate <=> (+)-beta-Chamigrene + Diphosphate

## Compounds
- Diphosphate (C00013, H4P2O7)
- trans,trans-Farnesyl diphosphate (C00448, C15H28O7P2)
- (+)-beta-Chamigrene (C19908, C15H24)

## Substrate-product pairs
- trans,trans-Farnesyl diphosphate / (+)-beta-Chamigrene (RC03207)

## Pathways
- Sesquiterpenoid and triterpenoid biosynthesis (map00909)

## Enzymes
- beta-chamigrene synthase (EC 4.2.3.78)

## Orthologs
- (+)-alpha-barbatene/beta-chamigrene/thujopsene synthase (BS, TPS11, K15799): Arabidopsis AT5G44630

## Cross-references
- RHEA: 30382
